4-tert-octylphenol
organism not stated, Comparative Toxicogenomics Database, MeSH C105260

4-tert-octylphenol binds to protein:
- ESR1 (PMID 23314706)

Effects on cell and tissue processes:
- 4-tert-octylphenol results in increased positive regulation of intracellular estrogen receptor signaling pathway (PMID 30192161)
